Organism: Homo sapiens

Steps (the source gives no order; links and order are inferred where one step's product is used by another):

Step 1. Internal Methylation of mRNA
In addition to the methylation of the 5'-cap, there is methylation of internal nucleotides in the mRNA. This methylation can occur in translated and untranslated regions. One to three methyl groups have been seen per mRNA molecule, but methylation is non-stoichiometric. The most frequent methylation observed is at the N6 position of adenosine. The function of mRNA internal methylation, if any, is unknown.
Reaction: capped pre-mRNA:CBC:RNA Pol II (phosphorylated) complex → capped, methylated pre-mRNA:CBC Complex
Location: nucleoplasm
Catalysed by: METTL3:METTL14:WTAP, mRNA m(6)A methyltransferase activity (EC 2.1.1.348)
Where:
  capped pre-mRNA:CBC:RNA Pol II (phosphorylated) complex = complex of Cap Binding Complex (CBC), RNA Polymerase II (phosphorylated):TFIIF:capped pre-mRNA
  Cap Binding Complex (CBC) = complex of NCBP2, NCBP1
  RNA Polymerase II (phosphorylated):TFIIF:capped pre-mRNA = complex of capped pre-mRNA, RNA polymerase II (phosphorylated):TFIIF complex
  RNA polymerase II (phosphorylated):TFIIF complex = complex of TFIIF, RNA Polymerase II holoenzyme complex (phosphorylated)
  TFIIF = complex of GTF2F2, GTF2F1
  RNA Polymerase II holoenzyme complex (phosphorylated) = complex of POLR2J, POLR2G, POLR2H, POLR2E, POLR2L, POLR2B, POLR2K, POLR2I, POLR2D, POLR2C, POLR2F, p-S5(CTD)-POLR2A
  p-S5(CTD)-POLR2A: with O-phospho-L-serine at 1843, O-phospho-L-serine at 1850, O-phospho-L-serine at 1857, O-phospho-L-serine at 1864, O-phospho-L-serine at 1871, O-phospho-L-serine at 1878, O-phospho-L-serine at 1892, O-phospho-L-serine at 1899, O-phospho-L-serine at 1906, O-phospho-L-serine at 1913, O-phospho-L-serine at 1920, O-phospho-L-serine at 1927, O-phospho-L-serine at 1934
  capped, methylated pre-mRNA:CBC Complex = complex of pre-mRNA, capped and methylated, Cap Binding Complex (CBC), RNA Polymerase II holoenzyme complex (hyperphosphorylated):TFIIF complex
  RNA Polymerase II holoenzyme complex (hyperphosphorylated):TFIIF complex = complex of p-POLR2, TFIIF
  p-POLR2 = complex of POLR2J, POLR2G, POLR2H, POLR2E, POLR2L, POLR2B, POLR2K, POLR2I, POLR2D, p-S2,S5(CTD)-POLR2A, POLR2F, POLR2C
  p-S2,S5(CTD)-POLR2A: with O-phospho-L-serine at 1843, O-phospho-L-serine at 1847, O-phospho-L-serine at 1850, O-phospho-L-serine at 1857, O-phospho-L-serine at 1861, O-phospho-L-serine at 1864, O-phospho-L-serine at 1868, O-phospho-L-serine at 1871, O-phospho-L-serine at 1875, O-phospho-L-serine at 1878, O-phospho-L-serine at 1882, O-phospho-L-serine at 1889, O-phospho-L-serine at 1892, O-phospho-L-serine at 1896, O-phospho-L-serine at 1899, O-phospho-L-serine at 1906, O-phospho-L-serine at 1910, O-phospho-L-serine at 1913, O-phospho-L-serine at 1917, O-phospho-L-serine at 1920, O-phospho-L-serine at 1924, O-phospho-L-serine at 1927, O-phospho-L-serine at 1931, O-phospho-L-serine at 1934
  METTL3:METTL14:WTAP = complex of METTL3, WTAP, METTL14
References, PMID: 24407421, 24316715, 24981863, 9409616
Follows, from another pathway: Recognition and binding of the mRNA cap by the cap-binding complex
Followed by: step 2

Step 2. Formation of pre-mRNPs
After the nascent pre-mRNA undergoes the initial capping and methylation reactions, it gets associated with numerous factors, including the various heterogeneous nuclear ribonucleoproteins (hnRNPS), the nuclear Cap-Binding Complex, and many splicing factors that make the pre-mRNA a substrate for splicing, 3'-end processing, and in some cases editing.
Reaction: capped, methylated pre-mRNA:CBC Complex + Alternative Splicing Factors → capped, methylated pre-mRNP:CBC complex
Location: nucleoplasm
Where:
  Alternative Splicing Factors = any of FUS, PCBP1, PCBP2, PTBP1, RBMX, nonshuttling SRSFs, shuttling SRSFs, nonshuttling HNRNPs, shuttling HNRNPs, YBX1, TRA2B, RBM10
  nonshuttling SRSFs = any of SRSF11, SRSF2, SRSF5, SRSF9, SRSF12, SRSF8
  shuttling SRSFs = any of SRSF1, SRSF10, SRSF3, SRSF4, SRSF6, SRSF7
  nonshuttling HNRNPs = any of HNRNPC, HNRNPU
  shuttling HNRNPs = any of HNRNPA1(2-372), HNRNPA2B1, HNRNPA3, HNRNPD(1-355), HNRNPH1, HNRNPF, HNRNPH2, HNRNPK, HNRNPL, HNRNPM, HNRNPR
  capped, methylated pre-mRNP:CBC complex = complex of capped, methylated pre-mRNA:CBC Complex, Alternative Splicing Factors
References, PMID: 8352591
Leads on, in another pathway, to: Formation of the Spliceosomal E complex; Formation of AT-AC A complex

Members (sub-pathways included) (301): AAAS, ACIN1, ALYREF, AQR, BCAS2, BUD13, BUD31, C9orf78, CACTIN, CASC3, CCAR1, CCDC12, CDC40, CDC5L, CHERP, CHTOP, CLP1, CPSF1, CPSF2, CPSF3, CPSF4, CPSF6, CPSF7, CRNKL1, CSTF1, CSTF2, CSTF2T, CSTF3, CTNNBL1, CWC15, CWC22, CWC25, CWC27, CWF19L2, DDX23, DDX39A, DDX39B, DDX41, DDX42, DDX46, DDX5, DHX15, DHX16, DHX35, DHX38, DHX8, DHX9, DNAJC8, EFTUD2, EIF4A3, EIF4E, FAM32A, FAM50A, FIP1L1, FUS, FYTTD1, GCFC2, GLE1, GPATCH1, GPKOW, GTF2F1, GTF2F2, HNRNPA1, HNRNPA2B1, HNRNPA3, HNRNPC, HNRNPD, HNRNPF, HNRNPH1, HNRNPH2, HNRNPK, HNRNPL, HNRNPM, HNRNPR, HNRNPU, HSPA8, HTATSF1, IK, ISY1, LENG1, LSM2, LSM3, LSM4, LSM5, LSM6, LSM7, LSM8, LUC7L3, LUZP4, MAGOH, MAGOHB, METTL14, METTL3, MFAP1, MTREX, NCBP1, NCBP2, NDC1, NKAP, NSRP1, NUDT21, NUP107, NUP133, NUP153, NUP155, NUP160, NUP188, NUP205, NUP210, NUP214, NUP35, NUP37, NUP42, NUP43, NUP50, NUP54, NUP58, NUP62, NUP85, NUP88, NUP93, NUP98, NXF1, NXF2, NXT1, PABPN1, PAPOLA, PAPOLG, PCBP1, PCBP2, PCF11, PDCD7, PHF5A, PLRG1, PNN, POLDIP3, POLR2A, POLR2B, POLR2C, POLR2D, POLR2E, POLR2F, POLR2G, POLR2H, POLR2I, POLR2J, POLR2K, POLR2L, POM121, POM121C, PPIE, PPIG, PPIH, PPIL1, PPIL2, PPIL3, PPIL4, PPP1CA, PPP1CB, PPP1R10, PPP1R8, PPWD1, PQBP1, PRCC, PRKRIP1, PRP4K, PRPF18, PRPF19, PRPF3, PRPF31, PRPF38A, PRPF4, PRPF40A, PRPF6, PRPF8, PTBP1, PUF60, RAE1, RANBP2, RBBP6, RBM10, RBM17, RBM22, RBM25, RBM39, RBM42, RBM5, RBM7, RBM8A, RBMX, RBMX2, RNF113A, RNPC3, RNPS1, RNU11, RNU12, RNU4ATAC, RPS27A, SAP18, SARNP, SART1, SDE2, SEC13, SEH1L, SF1, SF3A1, SF3A2, SF3A3, SF3B1, SF3B2, SF3B3, SF3B4, SF3B5, SF3B6, SLBP, SLU7, SMNDC1, SMU1, SNIP1, SNRNP200, SNRNP25, SNRNP27, SNRNP35, SNRNP40, SNRNP48, SNRNP70, SNRPA, SNRPA1, SNRPB, SNRPB2, SNRPC, SNRPD1, SNRPD2, SNRPD3, SNRPE, SNRPF, SNRPG, SNRPN, SNU13, SNW1, SRRM1, SRRM2, SRRT, SRSF1, SRSF10, SRSF11, SRSF12, SRSF2, SRSF3, SRSF4, SRSF5, SRSF6, SRSF7, SRSF8, SRSF9, STEEP1, SUGP1, SYF2, SYMPK, TCERG1, TFIP11, THOC1, THOC2, THOC3, THOC5, THOC6, THOC7, TPR, TRA2B, TUT1, TXNL4A, U2AF1, U2AF1L4, U2AF2, U2SURP, UBA52, UBB, UBC, UBL5, UPF3B, USP39, V00590, WBP11, WBP4, WDR33, WDR70, WTAP, X04293, X59360, X59361, X59362, XAB2, XRN2, YBX1, YJU2, ZC3H11A, ZCRB1, ZMAT2, ZMAT5, ZNF830, ZRSR2

Name of the pathway: Processing of Capped Intron-Containing Pre-mRNA
Reactome R-HSA-72203

Part of: Metabolism of RNA
Sub-pathways:
- mRNA 3'-end processing
- Transport of Mature Transcript to Cytoplasm
- mRNA Splicing

Co-transcriptional pre-mRNA splicing is not obligatory. Pre-mRNA splicing begins co-transcriptionally and often continues post-transcriptionally. Human genes contain an average of nine introns per gene, which cannot serve as splicing substrates until both 5' and 3' ends of each intron are synthesized. Thus the time that it takes for pol II to synthesize each intron defines a minimal time and distance along the gene in which splicing factors can be recruited. The time that it takes for pol II to reach the end of the gene defines the maximal time in which splicing could occur co-transcriptionally. Thus, the kinetics of transcription can affect the kinetics of splicing.Any covalent change in a primary (nascent) mRNA transcript is mRNA Processing. For successful gene expression, the primary mRNA transcript needs to be converted to a mature mRNA prior to its translation into polypeptide. Eucaryotic mRNAs undergo a series of complex processing reactions; these begin on nascent transcripts as soon as a few ribonucleotides have been synthesized during transcription by RNA Polymerase II, through the export of the mature mRNA to the cytoplasm, and culminate with mRNA turnover in the cytoplasm.